Pyridoxal 5'-phosphate salvage in Methylibium petroleiphilum (strain ATCC BAA-1232 / LMG 22953 / PM1)

Class: Cofactor metabolism

Sub-pathway: pyridoxal 5'-phosphate from pyridoxamine 5'-phosphate
Step 1 of 1: Pyridoxine/pyridoxamine 5'-phosphate oxidase, gene pdxH (Mpe_A2931), UniProt A2SJZ5, EC 1.4.3.5
  pyridoxamine 5'-phosphate + O2 + H2O = pyridoxal 5'-phosphate + H2O2 + NH4(+) [RHEA:15817]
  pyridoxine 5'-phosphate + O2 = pyridoxal 5'-phosphate + H2O2 [RHEA:15149]
  Cofactors: FMN
  Evidence for the pathway: by sequence model

Sub-pathway: pyridoxal 5'-phosphate from pyridoxine 5'-phosphate
Step 1 of 1: Pyridoxine/pyridoxamine 5'-phosphate oxidase, gene pdxH (Mpe_A2931), UniProt A2SJZ5, EC 1.4.3.5
  pyridoxamine 5'-phosphate + O2 + H2O = pyridoxal 5'-phosphate + H2O2 + NH4(+) [RHEA:15817]
  pyridoxine 5'-phosphate + O2 = pyridoxal 5'-phosphate + H2O2 [RHEA:15149]
  Cofactors: FMN
  Evidence for the pathway: by sequence model
